Reaction: ATP + D-2-Aminoadipate <-> Diphosphate + D-2-Aminoadipate adenylate (SABIO-RK)

Saccharomyces cerevisiae: L-2-aminoadipate reductase (EC 1.2.1.95), LYS2 (P07702). Source: Lysine biosynthesis in Saccharomyces cerevisiae: mechanism of alpha-aminoadipate reductase (Lys2) involves posttranslational phosphopantetheinylation by Lys5 (PMID 10320345).
  ATP + D-2-Aminoadipate => Diphosphate + D-2-Aminoadipate adenylate; recombinant; pH 8.8, 37 °C; concentration(Diphosphate) 0.001 M, kcat 0.6333 s^-1, kcat/Km(D-2-Aminoadipate) 233.3 M^-1 s^-1, concentration(ATP) 0.005 M, concentration(unknown compound) 8.6e-07 M, Km(D-2-Aminoadipate) 0.0027 M